MSANTD3-TMEFF1 (Homo sapiens): relations recorded in Comparative Toxicogenomics Database
Pathway Commons computed the links between genes from records about chemicals. Many just mean that two genes share a chemical or a treatment in the cited papers.

MSANTD3-TMEFF1 has its state changed by AQP7 [PMID 11972053, 32406909]; AQP9 [PMID 11972053, 19341753, 32406909]; AS3MT [PMID 28537708, 32406909]; CTSL [PMID 23968587, 32406909]; GSTO1 [PMID 16930657, 32406909]; PNP [PMID 12928150, 19248796, 32406909]; SLCO1B1 [PMID 16479312, 32406909].
MSANTD3-TMEFF1 is affected by aflatoxin M1 [PMID 30928695]; all-trans-retinoic acid [PMID 33167477]; arsenite(3-) [PMID 32406909]; cisplatin [PMID 27392435].
MSANTD3-TMEFF1 is in a complex with G3BP1.